Curated chemical-gene interactions, Comparative Toxicogenomics Database
Organism: Rattus norvegicus

The compound results in increased phosphorylation of protein:
- Gfap, Mapk1, Mapk3, Nefl, Nefm, Vim (PMID 21879721)
- Mapk8, Nefh (PMID 22885153)

The compound results in decreased phosphorylation of protein:
- Gfap, Nefl, Nefm, Vim (PMID 21863293)
- Akt1 (PMID 22885153)

The compound results in increased activity of protein:
- Casp3, Mapk1, Mapk3, Prkaca (PMID 23182946)

The compound results in decreased expression of protein:
- Akt1 (PMID 23182946)
- Prkaca (PMID 21863293)

The compound results in increased expression of protein:
- Casp3, Prkaca (PMID 22885153)

The compound results in increased expression of mRNA:
- Gfap, Vim (PMID 22885153)

The compound affects the phosphorylation of protein:
- Ppp1r1b (PMID 21863293)

Interactions in context:
- [1,2-bis(2-aminophenoxy)ethane N,N,N',N'-tetraacetic acid acetoxymethyl ester co-treated with Egtazic Acid] inhibits the reaction [the compound results in increased phosphorylation of GFAP protein] (PMID 21879721)
- 1-(6-((3-methoxyestra-1,3,5(10)-trien-17-yl)amino)hexyl)-1H-pyrrole-2,5-dione inhibits the reaction [the compound results in increased phosphorylation of GFAP protein] (PMID 21879721)
- 2-(2-amino-3-methoxyphenyl)-4H-1-benzopyran-4-one inhibits the reaction [the compound results in increased phosphorylation of GFAP protein] (PMID 21879721)
- 6-Cyano-7-nitroquinoxaline-2,3-dione inhibits the reaction [the compound results in decreased phosphorylation of GFAP protein] (PMID 21863293)
- Calcium affects the reaction [the compound results in increased phosphorylation of GFAP protein] (PMID 21879721)
- calyculin A inhibits the reaction [the compound results in decreased phosphorylation of GFAP protein] (PMID 21863293)
- Dantrolene inhibits the reaction [the compound results in decreased phosphorylation of GFAP protein] (PMID 21863293)
- Dantrolene inhibits the reaction [the compound results in increased phosphorylation of GFAP protein] (PMID 21879721)
- the compound results in increased phosphorylation of and results in increased expression of GFAP protein (PMID 23182946)
- Dizocilpine Maleate inhibits the reaction [the compound results in decreased phosphorylation of GFAP protein] (PMID 21863293)
- Excitatory Amino Acid Antagonists inhibits the reaction [the compound results in increased phosphorylation of GFAP protein] (PMID 21879721)
- FG 9041 inhibits the reaction [the compound results in decreased phosphorylation of GFAP protein] (PMID 21863293)
- KN 93 inhibits the reaction [the compound results in increased phosphorylation of GFAP protein] (PMID 21879721)
- Nifedipine inhibits the reaction [the compound results in decreased phosphorylation of GFAP protein] (PMID 21863293)
- Staurosporine inhibits the reaction [the compound results in increased phosphorylation of GFAP protein] (PMID 21879721)
- Verapamil inhibits the reaction [the compound results in decreased phosphorylation of GFAP protein] (PMID 21863293)
- Verapamil inhibits the reaction [the compound results in increased phosphorylation of GFAP protein] (PMID 21879721)
- KN 93 inhibits the reaction [the compound results in increased phosphorylation of MAPK1 protein] (PMID 21879721)
- Staurosporine inhibits the reaction [the compound results in increased phosphorylation of MAPK1 protein] (PMID 21879721)
- KN 93 inhibits the reaction [the compound results in increased phosphorylation of MAPK3 protein] (PMID 21879721)
- Staurosporine inhibits the reaction [the compound results in increased phosphorylation of MAPK3 protein] (PMID 21879721)
- [1,2-bis(2-aminophenoxy)ethane N,N,N',N'-tetraacetic acid acetoxymethyl ester co-treated with Egtazic Acid] inhibits the reaction [the compound results in increased phosphorylation of NEFL protein] (PMID 21879721)
- 1-(6-((3-methoxyestra-1,3,5(10)-trien-17-yl)amino)hexyl)-1H-pyrrole-2,5-dione inhibits the reaction [the compound results in increased phosphorylation of NEFL protein] (PMID 21879721)
- 2-(2-amino-3-methoxyphenyl)-4H-1-benzopyran-4-one inhibits the reaction [the compound results in increased phosphorylation of NEFL protein] (PMID 21879721)
- 6-Cyano-7-nitroquinoxaline-2,3-dione inhibits the reaction [the compound results in decreased phosphorylation of NEFL protein] (PMID 21863293)
- Calcium affects the reaction [the compound results in increased phosphorylation of NEFL protein] (PMID 21879721)
- calyculin A inhibits the reaction [the compound results in decreased phosphorylation of NEFL protein] (PMID 21863293)
- Dantrolene inhibits the reaction [the compound results in decreased phosphorylation of NEFL protein] (PMID 21863293)
- Dantrolene inhibits the reaction [the compound results in increased phosphorylation of NEFL protein] (PMID 21879721)
- Dizocilpine Maleate inhibits the reaction [the compound results in decreased phosphorylation of NEFL protein] (PMID 21863293)
- Excitatory Amino Acid Antagonists inhibits the reaction [the compound results in increased phosphorylation of NEFL protein] (PMID 21879721)
- FG 9041 inhibits the reaction [the compound results in decreased phosphorylation of NEFL protein] (PMID 21863293)
- KN 93 inhibits the reaction [the compound results in increased phosphorylation of NEFL protein] (PMID 21879721)
- Nifedipine inhibits the reaction [the compound results in decreased phosphorylation of NEFL protein] (PMID 21863293)
- Staurosporine inhibits the reaction [the compound results in increased phosphorylation of NEFL protein] (PMID 21879721)
- Verapamil inhibits the reaction [the compound results in decreased phosphorylation of NEFL protein] (PMID 21863293)
- Verapamil inhibits the reaction [the compound results in increased phosphorylation of NEFL protein] (PMID 21879721)
- [1,2-bis(2-aminophenoxy)ethane N,N,N',N'-tetraacetic acid acetoxymethyl ester co-treated with Egtazic Acid] inhibits the reaction [the compound results in increased phosphorylation of NEFM protein] (PMID 21879721)
- 1-(6-((3-methoxyestra-1,3,5(10)-trien-17-yl)amino)hexyl)-1H-pyrrole-2,5-dione inhibits the reaction [the compound results in increased phosphorylation of NEFM protein] (PMID 21879721)
- 2-(2-amino-3-methoxyphenyl)-4H-1-benzopyran-4-one inhibits the reaction [the compound results in increased phosphorylation of NEFM protein] (PMID 21879721)
- 6-Cyano-7-nitroquinoxaline-2,3-dione inhibits the reaction [the compound results in decreased phosphorylation of NEFM protein] (PMID 21863293)
- Calcium affects the reaction [the compound results in increased phosphorylation of NEFM protein] (PMID 21879721)
- calyculin A inhibits the reaction [the compound results in decreased phosphorylation of NEFM protein] (PMID 21863293)
- Dantrolene inhibits the reaction [the compound results in decreased phosphorylation of NEFM protein] (PMID 21863293)
- Dantrolene inhibits the reaction [the compound results in increased phosphorylation of NEFM protein] (PMID 21879721)
- Dizocilpine Maleate inhibits the reaction [the compound results in decreased phosphorylation of NEFM protein] (PMID 21863293)
- Excitatory Amino Acid Antagonists inhibits the reaction [the compound results in increased phosphorylation of NEFM protein] (PMID 21879721)
- FG 9041 inhibits the reaction [the compound results in decreased phosphorylation of NEFM protein] (PMID 21863293)
- KN 93 inhibits the reaction [the compound results in increased phosphorylation of NEFM protein] (PMID 21879721)
- Nifedipine inhibits the reaction [the compound results in decreased phosphorylation of NEFM protein] (PMID 21863293)
- Staurosporine inhibits the reaction [the compound results in increased phosphorylation of NEFM protein] (PMID 21879721)
- Verapamil inhibits the reaction [the compound results in decreased phosphorylation of NEFM protein] (PMID 21863293)
- Verapamil inhibits the reaction [the compound results in increased phosphorylation of NEFM protein] (PMID 21879721)
- 1,2-bis(2-aminophenoxy)ethane-N,N,N',N'-tetraacetic acid inhibits the reaction [the compound results in decreased expression of PRKACA protein] (PMID 21863293)
- [1,2-bis(2-aminophenoxy)ethane N,N,N',N'-tetraacetic acid acetoxymethyl ester co-treated with Egtazic Acid] inhibits the reaction [the compound results in increased phosphorylation of VIM protein] (PMID 21879721)
- 1-(6-((3-methoxyestra-1,3,5(10)-trien-17-yl)amino)hexyl)-1H-pyrrole-2,5-dione inhibits the reaction [the compound results in increased phosphorylation of VIM protein] (PMID 21879721)
- 2-(2-amino-3-methoxyphenyl)-4H-1-benzopyran-4-one inhibits the reaction [the compound results in increased phosphorylation of VIM protein] (PMID 21879721)
- 6-Cyano-7-nitroquinoxaline-2,3-dione inhibits the reaction [the compound results in decreased phosphorylation of VIM protein] (PMID 21863293)
- Calcium affects the reaction [the compound results in increased phosphorylation of VIM protein] (PMID 21879721)
- calyculin A inhibits the reaction [the compound results in decreased phosphorylation of VIM protein] (PMID 21863293)
- Dantrolene inhibits the reaction [the compound results in decreased phosphorylation of VIM protein] (PMID 21863293)
- Dantrolene inhibits the reaction [the compound results in increased phosphorylation of VIM protein] (PMID 21879721)
- Dizocilpine Maleate inhibits the reaction [the compound results in decreased phosphorylation of VIM protein] (PMID 21863293)
- Excitatory Amino Acid Antagonists inhibits the reaction [the compound results in increased phosphorylation of VIM protein] (PMID 21879721)
- FG 9041 inhibits the reaction [the compound results in decreased phosphorylation of VIM protein] (PMID 21863293)
- KN 93 inhibits the reaction [the compound results in increased phosphorylation of VIM protein] (PMID 21879721)
- Nifedipine inhibits the reaction [the compound results in decreased phosphorylation of VIM protein] (PMID 21863293)
- Staurosporine inhibits the reaction [the compound results in increased phosphorylation of VIM protein] (PMID 21879721)
- Verapamil inhibits the reaction [the compound results in decreased phosphorylation of VIM protein] (PMID 21863293)
- Verapamil inhibits the reaction [the compound results in increased phosphorylation of VIM protein] (PMID 21879721)

Effects on cell and tissue processes:
- the compound results in increased apoptotic process, in Cerebellum, Neurons (PMID 23182946)

Compound: diphenylditelluride (MeSH C434247)
